Organism: Homo sapiens
EC: 2.7.11.30
Location: Membrane; Single-pass type I membrane protein
General function: Involved in receptor signaling protein serine/threonine kinase activity
Specific function: On ligand binding, forms a receptor complex consisting of two type II and two type I transmembrane serine/threonine kinases. Type II receptors phosphorylate and activate type I receptors which autophosphorylate, then bind and activate SMAD transcriptional regulators. Receptor for activin. May be involved for left-right pattern formation during embryogenesis
Domains: Pkinase (PF00069), Activin_recp (PF01064), TGF_beta_GS (PF08515)

Associated metabolites:
Magnesium; Manganese; Adenosine triphosphate; ADP; Calcium; Menadione; Simvastatin; Warfarin

Pathways:
Vitamin K Metabolism (SMP00464)

Gene Ontology:
Component: membrane; cell part
Function: protein kinase activity; protein serine/threonine kinase activity; receptor signaling protein serine/threonine kinase activity; transmembrane receptor protein serine/threonine kinase activity; transforming growth factor beta receptor activity; atp binding; adenyl ribonucleotide binding; adenyl nucleotide binding; purine nucleoside binding; nucleoside binding; kinase activity; transferase activity, transferring phosphorus-containing groups; transferase activity; binding; catalytic activity
Process: transmembrane receptor protein serine/threonine kinase signaling pathway; enzyme linked receptor protein signaling pathway; protein amino acid phosphorylation; phosphorylation; cell surface receptor linked signaling pathway; signaling pathway; signaling; phosphate metabolic process; phosphorus metabolic process; cellular metabolic process; metabolic process

References:
PMID 15489334, PMID 19369195, PMID 18187866, PMID 17344846, PMID 8389764, PMID 8397373, PMID 16642017, PMID 19085907, PMID 19330033

Protein: Activin receptor type-1 (gene ACVR1, UniProt Q04771, HMDBP01175, locus 2q23-q24); also called ACTR-I, ALK-2, Activin receptor type I, Activin receptor-like kinase 2, SKR1, Serine/threonine-protein kinase receptor R1, TGF-B superfamily receptor type I, TSR-I